P53 Family: A Role in Lipid and Iron Metabolism
The p53 Family: A Role in Lipid and Iron Metabolism. Kyra Laubach, et al. Front Cell Dev Biol. 2021;9:715974. PMC8358664, F2

Summary of lipid metabolism, as it pertains to the p53 family. The mevalonate pathway is out lined in the upper half. Fatty acid oxidation and synthesis are portrayed in the lower half. Proteins marked with an asterisk are regulated by the p53 family. FAO, fatty acid oxidation; TCA, tricarboxylic acid cycle; FAS, fatty acid synthesis; ACSL, long-chain acyl-CoA synthetase; CPT, carnitine palmitoyltransferase; ACLY, ATP citrate lyase; MLYCD, malonyl-CoA decarboxylase; ACC, acetyl-CoA carboxylase; FASN, fatty acid synthase; SREBP2, sterol regulatory element-binding protein 2.

Candidate Homo sapiens genes, from OCR of the figure and alias matching: ACLY, FASN, MLYCD, FAS
Candidate Mus musculus genes, from OCR of the figure and alias matching: Acly, Fasn, Acc, Mlycd, Fas
